DNAH1 (dynein, axonemal, heavy chain 1)
Signalling relations curated in SPIKE. Organism: Homo sapiens.

Interacts with: APP (Y2H) [PMID 17145710]